Butyrylthiocholine
Macaca mulatta, Comparative Toxicogenomics Database, MeSH D002092

Interactions in context:
- BCHE protein results in increased hydrolysis of Butyrylthiocholine (PMID 22407886)
